Candidate Homo sapiens genes, from OCR of the figure and alias matching: GCNT3, GALNT12, F3, BLNK, CEACAM5, RHCG, CEACAM1, SPRR3, KRT13, CEACAM7, SORBS2, PLAC8, TCN1, PRSS2, MMP3, SPARC, NUCB2, POSTN, SERPINH1, MUC5B, SULF1, LOX, STATH, MUC7, EHF

Caption: Top networks of differentially expressed genes in PTvs.N as identified by Ingenuity Pathway Analysis show strong association to cancer and connective tissue disorders. For network analyses a threshold of log2FC > |1.5| with a p-value < 0.0001 (corresponding to a FDR of 0.003) was used, giving an overview of involved genes within the networks and their differential expression. Node colour indicates up-regulated (red), down-regulated (green) or not significantly changed according to threshold (grey) genes. Lines and arrows between nodes represent direct (solid lines) and indirect (dashed lines) interactions between molecules. All edges are supported by at least one reference from the literature or from canonical information stored in the Ingenuity Knowledge Base. Node shapes represent functional classes of gene products: square → cytokine, triangle → kinase, rectangle → nuclear receptor, concentric circle → group or complex, vertical diamond → enzyme, horizontal diamond → peptidase, trapezium → transporter, vertical ellipse → transmembrane receptor horizontal ellipse → transcription regulator, circle → other. (A) Top 01 significant PTvs.N, network (Cellular Development, Infectious Disease, Cancer) contains 27 focus genes. (B) Top 02 significant PTvs.N network (Connective Tissue Disorders, Dermatological Diseases and Conditions, Cellular Assembly and Organization) contains 24 focus genes.
Paper: Expressional analysis of disease-relevant signalling-pathways in primary tumours and metastasis of head and neck cancers. Dorothee Goesswein, et al. Sci Rep. 2018;8:7326. PMC5943339, F3
Pathway figure: Top networks of differentially expressed genes in PTvs.N as identified by Ingenuity Pathway Analysis show strong association to cancer and connective tissue disorders
